One subsystem of iCstr1115FB23 (BioModels MODEL2304270002), a genome-scale metabolic model of Corynebacterium striatum: 2 reactions and 4 genes.

- ATP + D-Glucose -> ADP + D-Glucose 6-phosphate + H+ in the default. Hexokinase (D-glucose:ATP) (EC 2.7.1.1, 2.7.1.2), encoded by I6I72_RS11560 or ppgK. Rhea 17825, 17826; KEGG R00299; MetaNetX MNXR100612.
- D-Glucose 1-phosphate <-> D-Glucose 6-phosphate in the default. Phosphoglucomutase (EC 5.4.2.2, 5.4.2.5, 5.4.2.8), encoded by pgm or I6I72_RS00485. KEGG R08639; MetaNetX MNXR102548.

Genes: I6I72_RS11560, ppgK, pgm, I6I72_RS00485

Subsystem: Streptomycin biosynthesis